Text mining of the figure suggests these Homo sapiens genes: DMC1, POLD1, CHEK1, CHEK2, MRE11, TP53BP1, MDC1, BRCA1, BRCA2, ABL1, CDC25C, RPA2, ATR, TP53, RPA3, ATM, RPA1, RAD50, RAD51, NLRP2

Caption: ATM-mediated DNA DSB repair pathway. DNA damage is sensed by the MRN complex (sensor of DSBs, consists of MRE11, RAD50, and NBS1) and 53BP1 (sensor of changes in chromatin structure), which consequently activate ATM (red arrows). MDC1 binds to γH2AX via BRCA1 and is involved in the retention of the MRN complex to chromatin, accumulation of ATM, and mediation of the interaction between ATM and γH2AX. ATM phosphorylates γH2AX and activates downstream pathways leading to either DNA repair (activation of DNA strand resection, which leads to HR), or cell cycle arrest (via CHK2 and inhibition of CDC2, only G2/M highlighted as applicable to oocyte) and/or apoptosis (via c-abl and TAp63α). DNA strand resection is necessary to invade in the homologous DNA strand. The resulting single-strand (ss) DNA is coated with RPA, which in turn activates ATR and leads to cell cycle arrest (via CHK1). In germ cells, RPA is eventually replaced by Rad51and DMC1 (the latter is germ cell specific) through a BRCA2-mediated process, which results in the initiation of HR. Hence the declining function of key DNA repair proteins, such as BRCA1, Rad51, MRE11, and ATM, would lead to impaired DNA repair function, which would then shift the pathways from cell survival mode to cell death for the genomic protection of the species. DSB sensor proteins are in blue, effectors are in green, and transducers are in red. Molecules also involved in meiotic recombination are denoted with an asterisk (*). (Reproduced from Titus et al. [] with permission from Science Translational Medicine.)
Paper: BRCA Mutations, DNA Repair Deficiency, and Ovarian Aging. Kutluk Oktay, et al. Biol Reprod. 2015 Sep;93(3):67. PMC4710189, F1
Pathway figure: ATM-mediated DNA DSB repair pathway
